Organism: Clostridium perfringens (strain 13 / Type A)

Member: S-adenosylmethionine:tRNA ribosyltransferase-isomerase, gene queA (CPE1946), UniProt Q8XJ15, EC 2.4.99.17
  7-aminomethyl-7-carbaguanosine(34) in tRNA + S-adenosyl-L-methionine = epoxyqueuosine(34) in tRNA + adenine + L-methionine + 2 H(+) [RHEA:32155]
  Location: Cytoplasm
  Evidence for the pathway: by sequence model
Member: Queuine tRNA-ribosyltransferase, gene tgt (CPE1945), UniProt Q8XJ16, EC 2.4.2.29
  7-aminomethyl-7-carbaguanine + guanosine(34) in tRNA = 7-aminomethyl-7-carbaguanosine(34) in tRNA + guanine [RHEA:24104]
  Cofactors: Zn(2+)
  Function: Catalyzes the base-exchange of a guanine (G) residue with the queuine precursor 7-aminomethyl-7-deazaguanine (PreQ1) at position 34 (anticodon wobble position) in tRNAs with GU(N) anticodons (tRNA-Asp, -Asn, -His and -Tyr). Catalysis occurs through a double-displacement mechanism. The nucleophile active site attacks the C1' of nucleotide 34 to detach the guanine base from the RNA, forming a covalent enzyme-RNA intermediate. The proton acceptor active site deprotonates the incoming PreQ1, allowing a nucleophilic attack on the C1' of the ribose to form the product. After dissociation, two additional enzymatic reactions on the tRNA convert PreQ1 to queuine (Q), resulting in the hypermodified nucleoside queuosine (7-(((4,5-cis-dihydroxy-2-cyclopenten-1-yl)amino)methyl)-7-deazaguanosine).
  Evidence for the pathway: by sequence model

Pathway: tRNA-queuosine biosynthesis (trna modification) in Clostridium perfringens (strain 13 / Type A).
